(5Z,13E)-11alpha-Hydroxy-9,15-dioxoprost-13-enoate (cpd02865) in ModelSEED biochemistry

formula C20H29O5, charge -1, mass 349.0; SMILES CCCCCC(=O)/C=C/[C@H]1[C@H](O)CC(=O)[C@@H]1C/C=C\CCCC(=O)[O-]; InChIKey YRTJDWROBKPZNV-KMXMBPPJSA-M

Synonyms: (5Z)-(15S)-11-alpha-hydroxy-9,15-dioxoprosta-13-enoate; (5Z)-(15S)-11alpha-Hydroxy-9,15-dioxoprosta-13-enoate; (5Z,13E)-11-alpha-hydroxy-9,15-dioxoprost-13-enoate; (5Z,13E)-11alpha-hydroxy-9,15-dioxoprosta-5,13-dienoate; 15-dehydro-prostaglandin E2; 15-dehydro-prostaglandin E2 anion; 15-keto-prostaglandin E2; 15-oxoprostaglandin E2

KEGG C04707; MetaCyc HYDROXY-915-DIOXOPROSTA-13-ENOATE; ChEBI 57400

Formed in:
- NAD + Dinoprostone <=> NADH + H+ + (5Z,13E)-11alpha-Hydroxy-9,15-dioxoprost-13-enoate (rxn01880, EC 1.1.1.141)
- (5Z)-(15S)-11alpha-Hydroxy-9,15-dioxoprostanoate + NAD-P-OR-NOP <=> H+ + (5Z,13E)-11alpha-Hydroxy-9,15-dioxoprost-13-enoate + NADH-P-OR-NOP (rxn17381, EC 1.3.1.48)
- NADP + Dinoprostone <=> NADPH + H+ + (5Z,13E)-11alpha-Hydroxy-9,15-dioxoprost-13-enoate (rxn55472)
Consumed in:
- NADH + H+ + (5Z,13E)-11alpha-Hydroxy-9,15-dioxoprost-13-enoate => NAD + (5Z)-(15S)-11alpha-Hydroxy-9,15-dioxoprostanoate (rxn03133, EC 1.3.1.48)
- NADPH + H+ + (5Z,13E)-11alpha-Hydroxy-9,15-dioxoprost-13-enoate => NADP + (5Z)-(15S)-11alpha-Hydroxy-9,15-dioxoprostanoate (rxn03134, EC 1.3.1.48)